USP1 (Homo sapiens): relations recorded in Comparative Toxicogenomics Database
Gene-to-gene relations here were derived automatically, often by joining two papers through a shared chemical. They need not mean that one gene acts on the other.

USP1 is affected by (-)-demecolcine [PMID 23649840]; 2-methylcholine [PMID 21179406]; 2-palmitoylglycerol [PMID 37199045]; CGP 52608 [PMID 28238834]; Enterolactone [PMID 19167446]; FR900359 [PMID 37730182]; Gold [PMID 25523186]; Resveratrol [PMID 19167446]; aflatoxin M1 [PMID 30928695]; all-trans-retinoic acid [PMID 16249480, 33167477]; aristolochic acid A [PMID 33212167]; benzo[a]pyrene [PMID 22228805, 22316170, 32234424]; benzo[a]pyrene diol epoxide I [PMID 20382639]; bisphenol A [PMID 29275510, 33221593, 34947998]; caffeine [PMID 35688186]; calcitriol [PMID 21592394]; carbamazepine [PMID 25979313]; cisplatin [PMID 27392435]; copper(II) sulfate [PMID 19549813]; coumarin [PMID 35688186]; coumestrol [PMID 19167446]; cyclosporin A [PMID 20106945, 27989131]; dicrotophos [PMID 28302478]; hexadecanoic acid [PMID 28073184]; hydrogen peroxide [PMID 21179406].
USP1 is affected by kojic acid [PMID 16595896]; piroxicam [PMID 21858171]; quercetin [PMID 35688186]; sodium arsenite [PMID 30528433]; succimer [PMID 26378955]; testosterone [PMID 21592394]; testosterone enanthate [PMID 17440010]; thimerosal [PMID 27188386].
USP1 is in a complex with RORA.